Curated chemical-gene interactions, Comparative Toxicogenomics Database
Organism: Homo sapiens

Interactions in context:
- F2 protein results in increased abundance of the compound (PMID 16051184)
- Resveratrol inhibits the reaction [F2 protein results in increased abundance of the compound] (PMID 16051184)

Compound: phosphatidylinositol 3,4-diphosphate (MeSH C060980)
